EC 4.3.2.5: peptidylamidoglycolate lyase (BRENDA)
Reaction: peptidylamidoglycolate = Peptidyl amide + glyoxylate
Class: Lyases > Carbon-nitrogen lyases > Amidine-lyases
Synonyms: alpha-hydroxyglycine amidating dealkylase, dPAL1 gene product, dPAL2 gene product, HGAD, lyase, peptidyl-alpha hydroxyglycine, PAL, PAL2, peptidyl-alpha-hydroxyglycine alpha-amidating lyase, peptidylamidoglycolate lyase, PGL, rPAL gene product

Protein:
- Bos taurus, Xenopus laevis, Rattus norvegicus, Homo sapiens, Mus musculus, Mus musculus C57/BL6J [Perkins 1990, Suzuki 1990, Ping 1995, Francisco 1998, Katopodis 1990, Katopodis 1991, Husten 1993, Ping 1992, Eipper 1991, Takahashi 1990, Kolhekar 2002, Moore 1999, Garmendia 2002, Yin 2011]
- EC 1.14.17.3 (PHM) and EC 4.3.2.5 (PAL) are part of a bifunctional protein; Homo sapiens [Satani 2003]
- Sprague-Dawley, EC 1.14.17.3 (PHM) and EC 4.3.2.5 (PAL) are part of a bifunctional, integral membrane protein precursor, peptidylglycine alpha-amidating monooxygenase, PAM, which consists of independent catalytic domains separated from each other and from the putative transmembrane domain by flexible regions accessible to attack by a wide variety of endoproteinases; Rattus norvegicus [Husten 1991]
- expression in COS-7 cells, the two enzymes EC 1.14.17.3 and EC 4.3.2.5 are generated from a common precursor protein encoded by a single mRNA; Rattus norvegicus [Kato 1990]
- soluble, bifunctional form PAM-3, expression in a human embryonic kidney cell line that lacks regulated secretory granules, EC 1.14.17.3 and EC 4.3.2.5 are contained within the bifunctional peptidylglycine alpha-amidation monooxygenase, PAM; Rattus norvegicus [Husten 1993]
- truncated type A enzyme which catalyzes a two-step reaction involving an initial hydroxylation of peptidyl-Gly followed by conversion of the peptidyl-alpha-hydroxyglycine intermediate to the amidated product, enzyme is secreted into the medium from mouse C127 cells transfected with the rat MTC cDNA encoding the truncated type A enzyme; Rattus norvegicus [Merkler 1991]
- Pal1 (Q9V5E1), Pal2 (Q9W1L5); Drosophila melanogaster [Han 2004]
- Pal2 (Q9W1L5) (larvae); Drosophila melanogaster [Park 2004]
- Pam (P14925); Rattus norvegicus [Han 2004]
- Pam (P14925) (bifunctional peptidylglycine alpha-amidating enzyme); Rattus norvegicus [Bell 1997]
- PAM (P19021); Homo sapiens [Takahashi 2009]

Natural substrates and products:
- in the amidation reaction, the reactant (glycine-extended peptide) is converted into a reaction intermediate (hydroxyglycine-extended peptide) by the copper-dependent peptidylglycine-alpha-hydroxylating monooxygenase (PHM) domain of PAM. The hydroxyglycine-extended peptide is then converted into amidated product by the peptidyl-alpha-hydroxyglycine alpha-amidating lyase (PAL) domain of PAM; Mus musculus, Mus musculus C57/BL6J [Yin 2011]
- N-2,4,6-trinitrophenyl-D-Tyr-L-Val-(S)-alpha-hydroxy-Gly -> N-2,4,6-trinitrophenyl-D-Tyr-L-Val-amide + glyoxylate; Homo sapiens [Takahashi 2009]
- peptidylamidoglycolate -> peptidyl amide + glyoxylate; Drosophila melanogaster, Rattus norvegicus, Mus musculus, Mus musculus C57/BL6J [Han 2004, Yin 2011]

Substrates and products:
- (R)-2-phenylbutyl-alpha-hydroxy-Gly -> (R)-2-phenylbutyl-NH2 + glyoxylate; Bos taurus [Ping 1995]
- (R)-O-acetyl-mandelyl-alpha-hydroxyglycine -> (R)-O-acetyl-mandelyl-NH2 + glyoxylate; Bos taurus [Ping 1995]
- (S)-2-phenylbutyl-alpha-hydroxy-Gly -> (S)-2-phenylbutyl-NH2 + glyoxylate; Bos taurus [Ping 1995]
- (S)-N-dansyl-Tyr-Val-alpha-hydroxyglycine -> N-dansyl-Tyr-Val-NH2 + glyoxylate; Rattus norvegicus [Bell 1997]
- (S)-O-acetyl-mandelyl-alpha-hydroxyglycine -> (S)-O-acetyl-mandelyl-NH2 + glyoxylate; Bos taurus [Ping 1995]
- acetyl-D-Phe-alpha-hydroxyglycine -> acetyl-D-Phe-NH2 + glyoxylate; Bos taurus [Ping 1995]
- acetyl-L-Phe-alpha-hydroxyglycine -> acetyl-L-Phe-NH2 + glyoxylate; Bos taurus [Ping 1995]
- alpha-hydroxybenzoylglycine -> benzamide + glyoxylate; Bos taurus [Katopodis 1990]
- alpha-hydroxyglycine-extended peptide -> peptidyl amide + glyoxylate; Bos taurus, Xenopus laevis, Rattus norvegicus [Perkins 1990, Suzuki 1990, Katopodis 1990, Katopodis 1991, Husten 1993]
- alpha-hydroxyglycine-extended peptide -> peptidyl amide + glyoxylate (the alpha-hydroxyglycine moiety produced by EC 1.14.17.3 is of the S configuration); Bos taurus [Ping 1992]
- alpha-N-acetyl-Tyr-Val-alpha-hydroxyglycine -> alpha-N-acetyl-Tyr-Val-NH2 + glyoxylate; Drosophila melanogaster, Rattus norvegicus [Han 2004]
- dansyl-Tyr-Val-alpha-hydroxyglycine -> dansyl-Tyr-Val-NH2 + glyoxylate; Rattus norvegicus [Merkler 1991]
- dansyl-Tyr-Val-Gly -> dansyl-Tyr-Val-NH2 + glyoxylate; Rattus norvegicus [Merkler 1991]
- N-benzoyl-alpha-hydroxy-Gly -> benzamide + glyoxylate; Bos taurus [Ping 1995]
- Nalpha-acetyl-Tyr-Val-alpha-hydroxyglycine -> Nalpha-acetyl-Tyr-Val-NH2 + glyoxylate; Rattus norvegicus, Bos taurus [Husten 1993, Husten 1991, Eipper 1991, Kolhekar 2002]
- trinitrophenyl-D-Tyr-L-Val-alpha-hydroxy-Gly -> trinitrophenyl-D-Tyr-L-Val-NH2 + glyoxylate; Bos taurus, Xenopus laevis [Ping 1995, Moore 1999]
- trinitrophenyl-D-Tyr-Val-alpha-hydroxy-Gly -> trinitrophenyl-D-Tyr-Val-NH2 + glyoxylate; Bos taurus [Ping 1992]

Cofactors:
- no cofactor requirement; Bos taurus, Rattus norvegicus [Katopodis 1990, Kato 1990]

Metals and ions:
- the reaction is greatly accelerated by addition of such divalent metals as Mn2+, Co2+, Ni2+, Cu2+, Zn2+, and Cd2+, and the restoration of PAL activity by divalent metals; Homo sapiens [Takahashi 2009]
- Cd2+ (activates the enzyme); Drosophila melanogaster, Rattus norvegicus [Han 2004]
- Cd2+ (activates, binding of Co2+ or Cd2+ to empty zinc-binding sites on PAL); Homo sapiens [Takahashi 2009]
- Co2+ (activates the enzyme); Drosophila melanogaster, Rattus norvegicus [Han 2004]
- Co2+ (activates, binding of Co2+ or Cd2+ to empty zinc-binding sites on PAL); Homo sapiens [Takahashi 2009]
- Cu2+ (activates); Homo sapiens [Takahashi 2009]
- Mn2+ (activates, wild-type); Homo sapiens [Takahashi 2009]
- Ni2+ (activates); Homo sapiens [Takahashi 2009]
- Zn2+ (0.7 mol per mol enzyme); Rattus norvegicus [Kolhekar 2002]
- Zn2+ (activates, binding of Co2+ or Cd2+ to empty zinc-binding sites on PAL); Homo sapiens [Takahashi 2009]
- Zn2+ (tightly blound); Rattus norvegicus [Bell 1997]

Activators (+):
- Cd2+; Drosophila melanogaster, Rattus norvegicus [Han 2004]
- Co2+; Drosophila melanogaster, Rattus norvegicus [Han 2004]

Inhibitors (-):
- relatively resistant to thiol reagents and urea; Bos taurus [Eipper 1991]
- the inhibitors of PAM: acetyl-L-Phe-acetic acid and [(4-methoxybenzoyl)oxy]acetic acid show no effect of the KM of the monofunctional lyase: PGL; Xenopus laevis [Moore 1999]
- (R)-2-phenylbutyl-alpha-hydroxy-Gly; Bos taurus [Ping 1995]
- (S)-2-phenylbutyl-alpha-hydroxy-Gly; Bos taurus [Ping 1995]
- 2-mercaptoethanol; Rattus norvegicus [Kolhekar 2002]
- acetylmethionyl pyruvate (competitive inhibition of PGL domain of full expressed enzyme: AE and monofunctional lyase: PGL); Xenopus laevis [Moore 1999]
- acetylphenylalanyl pyruvate (competitive inhibition of PGL domain of full expressed enzyme: AE and monofunctional lyase: PGL); Xenopus laevis [Moore 1999]
- acetyltyrosyl pyruvate (competitive inhibition of PGL domain of full expressed enzyme: AE and monofunctional lyase: PGL); Xenopus laevis [Moore 1999]
- diethyl dicarbonate; Homo sapiens [Satani 2003]
- EDTA; Rattus norvegicus [Bell 1997]
- EDTA (1 mM; 1 mM); Drosophila melanogaster [Han 2004]
- EDTA (addition of 0.5-1 M reduces activity to 50%, Ca2+, Mn2+, Co2+ or Ni2+ restore activity); Rattus norvegicus [Kolhekar 2002]
- EDTA (divalent metals restore activity); Bos taurus [Eipper 1991]
- EGTA (addition of 0.5-1 M reduces activity to 50%, Ca2+, Mn2+, Co2+ or Ni2+ restore activity); Rattus norvegicus [Kolhekar 2002]
- HCl (0.5 M guanidinium HCl reduces activity to 28%); Rattus norvegicus [Kolhekar 2002]
- K2SO4 (150 mM); Bos taurus [Eipper 1991]
- KCl (150 mM); Bos taurus [Eipper 1991]
- NaCl (150 mM); Bos taurus [Eipper 1991]
- o-phenanthroline; Rattus norvegicus [Kolhekar 2002]
- phenylacetyl-alpha-hydroxy-Gly (competitive inhibition); Bos taurus [Ping 1995]
- Phenylglyoxal; Homo sapiens [Satani 2003]
- Urea (addition of 1 M urea reduces activity to 58%); Rattus norvegicus [Kolhekar 2002]

Ki:
- 0.049 mM for acetylphenylalanyl pyruvate (37°C, pH 6.6, monofunctional lyase: PGL); Xenopus laevis [Moore 1999]
- 0.071 mM for acetylphenylalanyl pyruvate (37°C, pH 6.6, PGL domain of full expressed enzyme: AE); Xenopus laevis [Moore 1999]
- 0.28 mM for (S)-2-phenylbutyl-alpha-hydroxy-Gly (37°C, pH 6.5); Bos taurus [Ping 1995]
- 0.31 mM for (R)-2-phenylbutyl-alpha-hydroxy-Gly (37°C, pH 6.5); Bos taurus [Ping 1995]
- 0.55 mM for acetyltyrosyl pyruvate (37°C, pH 6.6, monofunctional lyase: PGL); Xenopus laevis [Moore 1999]
- 0.77 mM for phenylacetyl-alpha-hydroxy-Gly (37°C, pH 6.5); Bos taurus [Ping 1995]
- 0.92 mM for acetyltyrosyl pyruvate (37°C, pH 6.6, PGL domain of full expressed enzyme: AE); Xenopus laevis [Moore 1999]
- 3.2 mM for acetylmethionyl pyruvate (37°C, pH 6.6, monofunctional lyase: PGL); Xenopus laevis [Moore 1999]
- 4.8 mM for acetylmethionyl pyruvate (37°C, pH 6.6, PGL domain of full expressed enzyme: AE); Xenopus laevis [Moore 1999]

KM:
- apparent second-order rate constants at different pHs; Homo sapiens [Takahashi 2009]
- 0.0023-0.004 mM for dansyl-Tyr-Val-Gly (37°C, pH 6); Rattus norvegicus [Merkler 1991]
- 0.0102 mM for Nalpha-Acetyl-Tyr-Val-alpha-hydroxyglycine (37°C, pH 5.5, E707Q); Rattus norvegicus [Kolhekar 2002]
- 0.013 mM for alpha-N-Acetyl-Tyr-Val-alpha-hydroxyglycine; Rattus norvegicus [Han 2004]
- 0.0139 mM for Nalpha-Acetyl-Tyr-Val-alpha-hydroxyglycine (37°C, pH 5.5, recombinant wild-type); Rattus norvegicus [Kolhekar 2002]
- 0.014 mM for trinitrophenyl-D-Tyr-L-Val-alpha-hydroxy-Gly (37°C, pH 6.6, PGL domain of transmembrane truncated enzyme: dAE); Xenopus laevis [Moore 1999]
- 0.0156 mM for Nalpha-Acetyl-Tyr-Val-alpha-hydroxyglycine (37°C, pH 5.5, H690A); Rattus norvegicus [Kolhekar 2002]
- 0.018 mM for trinitrophenyl-D-Tyr-L-Val-alpha-hydroxy-Gly (37°C, pH 6.6, PGL domain of full expressed enzyme: AE); Xenopus laevis [Moore 1999]
- 0.019 mM for trinitrophenyl-D-Tyr-L-Val-alpha-hydroxy-Gly (37°C, pH 6.6, monofunctional lyase: PGL); Xenopus laevis [Moore 1999]
- 0.0214 mM for Nalpha-Acetyl-Tyr-Val-alpha-hydroxyglycine (37°C, pH 5.5, D705N); Rattus norvegicus [Kolhekar 2002]
- 0.0215 mM for N-2,4,6-trinitrophenyl-D-Tyr-L-Val-(S)-alpha-hydroxy-Gly (pH 6.0, 25°C, wild-type enzyme); Homo sapiens [Takahashi 2009]
- 0.0231 mM for Nalpha-Acetyl-Tyr-Val-alpha-hydroxyglycine (37°C, pH 5.5, H585A); Rattus norvegicus [Kolhekar 2002]
- 0.027 mM for trinitrophenyl-D-Tyr-L-Val-alpha-hydroxy-Gly (37°C, pH 6.5); Bos taurus [Ping 1995]
- 0.033 mM for trinitrophenyl-D-Tyr-L-Val-alpha-hydroxy-Gly (37°C, pH 6.6); Bos taurus [Moore 1999]
- 0.034 mM for Nalpha-Acetyl-Tyr-Val-alpha-hydroxyglycine (37°C, pH 7.4, with endoprotease Arg-C digested PAM-3 protein); Rattus norvegicus [Husten 1993]
- 0.035-0.048 mM for Dansyl-Tyr-Val-alpha-hydroxyglycine (37°C, pH 7.0); Rattus norvegicus [Merkler 1991]
- 0.037 mM for Nalpha-Acetyl-Tyr-Val-alpha-hydroxyglycine (37°C, pH 7.4, undigested PAM-3 protein); Rattus norvegicus [Husten 1993]
- 0.038 mM for Nalpha-Acetyl-Tyr-Val-alpha-hydroxyglycine (37°C, pH 7); Bos taurus [Eipper 1991]
- 0.045 mM for alpha-N-Acetyl-Tyr-Val-alpha-hydroxyglycine; Drosophila melanogaster [Han 2004]
- 0.0887 mM for N-2,4,6-trinitrophenyl-D-Tyr-L-Val-(S)-alpha-hydroxy-Gly (pH 6.0, 25°C, metal-depleted enzyme); Homo sapiens [Takahashi 2009]
- 0.0985 mM for Nalpha-Acetyl-Tyr-Val-alpha-hydroxyglycine (37°C, pH 5.5, H786A); Rattus norvegicus [Kolhekar 2002]
- 0.23 mM for acetyl-L-Phe-alpha-hydroxyglycine (37°C, pH 6.5); Bos taurus [Ping 1995]
- 0.238 mM for alpha-N-Acetyl-Tyr-Val-alpha-hydroxyglycine; Drosophila melanogaster [Han 2004]
- 0.3 mM for (R)-2-phenylbutyl-alpha-hydroxy-Gly (37°C, pH 6.5); Bos taurus [Ping 1995]
- 0.33 mM for (S)-2-phenylbutyl-alpha-hydroxy-Gly (37°C, pH 6.5); Bos taurus [Ping 1995]
- 0.33 mM for Nalpha-Acetyl-Tyr-Val-alpha-hydroxyglycine (37°C, pH 5.5); Rattus norvegicus [Kolhekar 2002]
- 0.46 mM for N-benzoyl-alpha-hydroxy-Gly (37°C, pH 6.5); Bos taurus [Ping 1995]
- 0.5 mM for acetyl-D-Phe-alpha-hydroxyglycine (37°C, pH 6.5); Bos taurus [Ping 1995]
- 0.56 mM for (S)-O-acetyl-mandelyl-alpha-hydroxyglycine (37°C, pH 6.5); Bos taurus [Ping 1995]
- 2.6 mM for (R)-O-acetyl-mandelyl-alpha-hydroxyglycine (37°C, pH 6.5); Bos taurus [Ping 1995]

kcat:
- 220 s-1 for Nalpha-Acetyl-Tyr-Val-alpha-hydroxyglycine (37°C, pH 7); Bos taurus [Eipper 1991]
- 25.7 s-1 for N-2,4,6-trinitrophenyl-D-Tyr-L-Val-(S)-alpha-hydroxy-Gly (pH 6.0, 25°C, wild-type enzyme); Homo sapiens [Takahashi 2009]
- 3.2 s-1 for N-2,4,6-trinitrophenyl-D-Tyr-L-Val-(S)-alpha-hydroxy-Gly (pH 6.0, 25°C, metal-depleted enzyme); Homo sapiens [Takahashi 2009]
- 380 s-1 for Nalpha-Acetyl-Tyr-Val-alpha-hydroxyglycine (37°C, pH 5.5); Rattus norvegicus [Kolhekar 2002]
- 86 s-1 for Nalpha-Acetyl-Tyr-Val-alpha-hydroxyglycine (37°C, pH 7.4, with endoprotease Arg-C digested PAM-3 protein); Rattus norvegicus [Husten 1993]
- 92 s-1 for Nalpha-Acetyl-Tyr-Val-alpha-hydroxyglycine (37°C, pH 7.4, undigested PAM-3 protein); Rattus norvegicus [Husten 1993]

Specific activity:
- 0.25-0.32 µmol/min/mg (dansyl-Tyr-Val-Gly as substrate); Rattus norvegicus [Merkler 1991]
- 0.53 µmol/min/mg (Sephacryl S-300 purification step); Homo sapiens [Satani 2003]
- 12000 µmol/min/mg (Superose 12 pool); Bos taurus [Katopodis 1990]
- 16000000 µmol/min/mg (Mono Q fraction); Xenopus laevis [Suzuki 1990]
- 180000 µmol/min/mg (monofunctional lyase: PGL); Xenopus laevis [Moore 1999]
- 23000 µmol/min/mg (PGL domain of full expressed enzyme: AE); Xenopus laevis [Moore 1999]
- 4.5-8.3 µmol/min/mg (dansyl-Tyr-Val-alpha-hydroxyglycine as substrate); Rattus norvegicus [Merkler 1991]
- 510 µmol/min/mg (Mono Q pool A, after concentration); Bos taurus [Katopodis 1990]
- 57.24 µmol/min/mg (affinity chromatography step II); Rattus norvegicus [Takahashi 1990]
- 76000 µmol/min/mg (PGL domain of transmembrane truncated enzyme: dAE); Xenopus laevis [Moore 1999]

Function:
- the the peptidyl-alpha-hydroxyglycine alpha-amidating lyase (PAL) is located on a domain of peptidylglycine alpha-amidating monooxygenase (PAM). The monooxygenase reaction is a slower step in peptide amidation, so that in peptidylglycine alpha-amidating monooxygenase (PAM) deficient mice, peptidyl-alpha-hydroxyglycine alpha-amidating lyase becomes the limiting factor of conversion of amidated peptides, overview. Peptidylglycine-alpha-hydroxylating monooxygenase, PHM, and peptidyl-alpha-hydroxyglycine alpha-amidating lyase, PAL, are stitched together in most vertebrates, kinetic studies with purified PHM and PAL revealed a higher affinity of PHM for its peptide substrate and a higher turnover number for PAL; Mus musculus [Yin 2011]

Localisation:
- secretory granular fraction; Bos taurus [Katopodis 1991]
- endoplasmic reticulum; Drosophila melanogaster [Han 2004]
- extracellular; Rattus norvegicus [Merkler 1991, Husten 1993, Kolhekar 2002]
- Golgi trans face; Drosophila melanogaster [Han 2004]
- membrane; Rattus norvegicus, Homo sapiens [Husten 1991, Satani 2003]
- membrane (membrane associated); Rattus norvegicus, Bos taurus [Takahashi 1990]
- soluble; Rattus norvegicus, Drosophila melanogaster [Merkler 1991, Han 2004]

Source tissue:
- atrium; Rattus norvegicus [Husten 1991]
- brain; Rattus norvegicus, Drosophila melanogaster [Takahashi 1990, Park 2004]
- central nervous system; Drosophila melanogaster, Rattus norvegicus [Han 2004]
- heart; Homo sapiens [Satani 2003]
- hypophysis; Bos taurus, Rattus norvegicus [Ping 1992, Kato 1990]
- hypophysis (granules); Bos taurus [Eipper 1991]
- hypophysis (neurointermediate); Bos taurus [Perkins 1990, Katopodis 1990, Katopodis 1991, Eipper 1991]
- medullary thyroid carcinoma cell; Rattus norvegicus [Bell 1997]
- medullary thyroid carcinoma cell (enzyme is secreted into the medium from mouse C127 cells transfected with the rat MTC cDNA encoding the truncated type A enzyme); Rattus norvegicus [Merkler 1991]
- neuron; Drosophila melanogaster [Han 2004]
- neuron (ap-let neuron); Drosophila melanogaster [Park 2004]
- pancreas (in A- and B-cells); Homo sapiens [Garmendia 2002]
- pancreas (in A-, B- and D-cells); Mus musculus [Garmendia 2002]
- pancreas (in peripheral islet and B-cells); Rattus norvegicus [Garmendia 2002]
- pituitary gland; Bos taurus, Mus musculus [Ping 1995, Eipper 1991, Yin 2011]
- ventral nerve cord; Drosophila melanogaster [Park 2004]

Variants:
- D590N (no secretion); Rattus norvegicus [Kolhekar 2002]
- D599N (no secretion); Rattus norvegicus [Kolhekar 2002]
- D652N (no secretion); Rattus norvegicus [Kolhekar 2002]
- D705N (much less secretion and less active than wild-type); Rattus norvegicus [Kolhekar 2002]
- E707Q (much less secretion than wild-type); Rattus norvegicus [Kolhekar 2002]
- H532A (no secretion); Rattus norvegicus [Kolhekar 2002]
- H585A (less active than wild-type); Rattus norvegicus [Kolhekar 2002]
- H603A (no secretion); Rattus norvegicus [Kolhekar 2002]
- H690A (less active than wild-type); Rattus norvegicus [Kolhekar 2002]
- H697A (no changes in secretion an activity); Rattus norvegicus [Kolhekar 2002]
- H786A (less active than wild-type); Rattus norvegicus [Kolhekar 2002]
- H817A (no changes in secretion an activity); Rattus norvegicus [Kolhekar 2002]

Subunits:
- x * 41000, SDS-PAGE; Rattus norvegicus [Takahashi 1990]
- x * 49300, rhodopsin-tagged protein, SDS-PAGE; Drosophila melanogaster [Han 2004]
- x * 51300, rhodopsin-tagged protein, SDS-PAGE; Drosophila melanogaster [Han 2004]

Molecular weight:
- 38000 Da (gel filtration); Rattus norvegicus [Kolhekar 2002]
- 41000 Da (x * 41000, SDS-PAGE); Rattus norvegicus [Takahashi 1990]
- 43900 Da (monomer, secreted, rhodopsin-tagged protein, calculated from amino acid sequence); Drosophila melanogaster [Han 2004]
- 44400 Da (monomer, secreted, rhodopsin-tagged protein, calculated from amino acid sequence); Drosophila melanogaster [Han 2004]
- 45000 Da (gel filtration); Bos taurus [Katopodis 1990]
- 49300 Da (x * 49300, rhodopsin-tagged protein, SDS-PAGE); Drosophila melanogaster [Han 2004]
- 50000 Da (PAL domain, conversion of the 50000 MW form into a 43000 MW form occurs during gel filtration); Bos taurus [Eipper 1991]
- 51300 Da (x * 51300, rhodopsin-tagged protein, SDS-PAGE); Drosophila melanogaster [Han 2004]
- 53000 Da (gel filtration); Rattus norvegicus [Kato 1990]
- 75000 Da (truncated type A enzyme which catalyzes a two-step reaction involving an initial hydroxylation of peptidyl-Gly followed by conversion of the peptidyl-alpha-hydroxyglycine intermediate to the amidated product); Rattus norvegicus [Merkler 1991]

pH optimum:
- 5; Bos taurus [Eipper 1991]
- 5-6.5; Rattus norvegicus [Kolhekar 2002]
- 5.5-7; Homo sapiens [Takahashi 2009]
- 5.6; Rattus norvegicus [Kato 1990]
- 6.5; Drosophila melanogaster [Han 2004]
- 7.5; Drosophila melanogaster [Han 2004]

Temperature optimum:
- 25-37 °C (assay at); Homo sapiens [Takahashi 2009]
- 37 °C (assay at); Rattus norvegicus, Bos taurus [Merkler 1991, Katopodis 1990, Husten 1991]

Storage:
- -20°C, 50% glycerol containing 1 mg/ml bovine serum albumin; Bos taurus [Katopodis 1991]

Cloning:
- enzyme is encoded by the intergranular domain of the PAM-encoding cDNA; Bos taurus [Katopodis 1991]
- expression in a human embryonic kidney cell line that lacks regulated secretory granules; Rattus norvegicus [Husten 1993]
- expression in Chinese hamster ovary cells; Rattus norvegicus [Kolhekar 2002]
- expression in chinese hamster ovary K-1 cells; Homo sapiens [Satani 2003]
- expression in cultured Sf9 insect cells; Xenopus laevis [Suzuki 1990, Moore 1999]

Names used:
- alpha-AE; Rattus norvegicus [Bell 1997]
- bifunctional peptidylglycine alpha-amidating enzyme; Rattus norvegicus [Bell 1997]
- dPAL1 gene product; Drosophila melanogaster [Han 2004]
- dPAL2 gene product; Drosophila melanogaster [Han 2004]
- HGAD; Bos taurus [Katopodis 1990]
- PAL; Rattus norvegicus, Bos taurus, Drosophila melanogaster, Homo sapiens, Mus musculus [Husten 1993, Husten 1991, Han 2004, Takahashi 2009, Yin 2011]
- PAL2; Drosophila melanogaster [Park 2004]
- peptidyl-alpha-hydroxyglycine alpha-amidating lyase; Drosophila melanogaster, Rattus norvegicus, Mus musculus [Park 2004, Han 2004, Yin 2011]
- peptidylamidoglycolate lyase; Homo sapiens [Takahashi 2009]
- PGL; Bos taurus [Katopodis 1991]
- rPAL gene product; Rattus norvegicus [Han 2004]

References:
[Perkins 1990] Perkins, S.N.; Husten, E.J.; Eipper, B.A. The 108-kDA peptidylglycine alpha-amidating monooxygenase precursor contains two separable enzymatic activities involved in peptide amidation (1990), Biochem. Biophys. Res. Commun., 171, 926-932.
[Suzuki 1990] Suzuki, K.; Shimoi, H.; Iwasaki, Y.; Kawahara, T.; Matsuura, Y.; Nishikawa, Y. Elucidation of amidating reaction mechanism by frog amidating enzyme, peptidylglycine alpha-hydroxylating monooxygenase, expressed in insect cell culture (1990), EMBO J., 9, 4259-4265.
[Merkler 1991] Merkler, D.J.; Young, S.D. Recombinant type A rat 75-kDa alpha-amidating enzyme catalyzes the conversion of glycine-extended peptides to peptide amides via an alpha-hydroxyglycine intermediate (1991), Arch. Biochem. Biophys., 289, 192-196.
[Ping 1995] Ping, D.; Mounier, C.E.; May, S.W. Reaction versus subsite stereospecificity of peptidylglycine alpha-monooxygenase and peptidylamidoglycolate lyase, the two enzymes involved in peptide amidation (1995), J. Biol. Chem., 270, 29250-29255.
[Francisco 1998] Francisco, W.A.; Merkler, D.J.; Blackburn, N.J.; Klinman, J.P. Kinetic mechanism and intrinsic isotope effects for the peptidylglycine alpha-amidating enzyme reaction (1998), Biochemistry, 37, 8244-8252.
[Katopodis 1990] Katopodis, A.G.; Ping, D.; May, S.W. A novel enzyme from bovine neurointermediate pituitary catalyzes dealkylation of alpha-hydroxyglycine derivatives, thereby functioning sequentially with peptidylglycine alpha-amidating monooxygenase in peptideamidation (1990), Biochemistry, 29, 6115-6120.
[Katopodis 1991] Katopodis, A.G.; Ping, D.; Smith, C.E.; May, S.W. Functional and structural characterization of peptidylamidoglycolate lyase, the enzyme catalyzing the second step in peptide amidation (1991), Biochemistry, 30, 6189-6194.
[Husten 1993] Husten, E.J.; Tausk, F.A.; Keutmann, H.T.; Eipper, B.A. Use of endoproteases to identify catalytic domains, linker regions, and functional interactions in soluble peptidylglycine alpha-amidating monooxygenase (1993), J. Biol. Chem., 268, 9709-9717.
[Ping 1992] Ping, D.; Katopodis, A.G.; May, S.W. Tandem stereochemistry of peptidylglycine alpha-monooxygenase and peptidylamidoglycolate lyase, the two enzymes involved in peptide amidation (1992), J. Am. Chem. Soc., 114, 3998-4000.
[Husten 1991] Husten, E.J.; Eipper, B.A. The membrane-bound bifunctional peptidylglycine alpha-amidating monooxygenase protein. Exploration of its domain structure through limited proteolysis. (1991), J. Biol. Chem., 266, 17004-17010.
[Eipper 1991] Eipper, B.A.; Perkins, S.N.; Husten, E.J.; Johnson, R.C.; Keutmann, H.T.; Mains, R.E. Peptidyl-alpha-hydroxyglycine alpha-amidating lyase. Purification, characterization, and expressio (1991), J. Biol. Chem., 266, 7827-7833.
[Takahashi 1990] Takahashi, K.; Okamoto, H.; Seino, H.; Noguchi, M. Peptidylglycine alpha-amidating reaction: evidence for a two-step mechanism involving a stable intermediate at neutral pH (1990), Biochem. Biophys. Res. Commun., 169, 524-530.
[Kato 1990] Kato, I.; Yonekura, H.; Tajima, M.; Yanagi, M.; Yamamoto, H.; Okamoto, H. Two enzymes concerned in peptide hormone alpha-amidation are synthesized from a single mRN (1990), Biochem. Biophys. Res. Commun., 172, 197-203.
[Satani 2003] Satani, M.; Takahashi, K.; Sakamoto, H.; Harada, S.; Kaida, Y.; Noguchi, M. Expression and characterization of human bifunctional peptidylglycine alpha-amidating monooxygenase (2003), Protein Expr. Purif., 28, 293-302.
[Kolhekar 2002] Kolhekar, A.S.; Bell, J.; Shiozaki, E.N.; Jin, L.; Keutmann, H.T.; Hand, T.A.; Mains, R.E.; Eipper, B.A. Essential features of the catalytic core of peptidyl-a-hydroxyglycine alpha-amidating Lyase (2002), Biochemistry, 41, 12384-12394.
[Moore 1999] Moore, A.B.; May, S.W. Kinetic and inhibition studies on substrate channelling in the bifunctional enzyme catalysing C-terminal amidation (1999), Biochem. J., 341, 33-40.
[Garmendia 2002] Garmendia, O.; Rodriguez, M.P.; Burrell, M.A.; Villaro, A.C. Immunocytochemical finding of the amidating enzymes in mouse pancreatic A-, B-, and D-cells: a comparison with human and rat (2002), J. Histochem. Cytochem., 50, 1401-1415.
[Park 2004] Park, D.; Han, M.; Kim, Y.C.; Han, K.A.; Taghert, P.H. Ap-let neurons-a peptidergic circuit potentially controlling ecdysial behavior in Drosophila (2004), Dev. Biol., 269, 95-108.
[Han 2004] Han, M.; Park, D.; Vanderzalm, P.J.; Mains, R.E.; Eipper, B.A.; Taghert, P.H. Drosophila uses two distinct neuropeptide amidating enzymes, dPAL1 and dPAL2 (2004), J. Neurochem., 90, 129-141.
[Takahashi 2009] Takahashi, K.; Harada, S.; Higashimoto, Y.; Shimokawa, C.; Sato, H.; Sugishima, M.; Kaida, Y.; Noguchi, M. Involvement of metals in enzymatic and nonenzymatic decomposition of C-terminal alpha-hydroxyglycine to amide: An implication for the catalytic role of enzyme-bound zinc in the peptidylamidoglycolate lyase reaction (2009), Biochemistry, 48, 1654-1662.
[Yin 2011] Yin, P.; Bousquet-Moore, D.; Annangudi, S.P.; Southey, B.R.; Mains, R.E.; Eipper, B.A.; Sweedler, J.V. Probing the production of amidated peptides following genetic and dietary copper manipulations (2011), PLoS ONE, 6, e28679.
[Bell 1997] Bell, J.; Ash, D.E.; Snyder, L.M.; Kulathila, R.; Blackburn, N.J.; Merkler, D.J. Structural and functional investigations on the role of zinc in bifunctional rat peptidylglycine alpha-amidating enzyme (1997), Biochemistry, 36, 16239-16246 .